Geranyl diphosphate biosynthesis in Diaporthe amygdali (Fusicoccum amygdali)

Class: Isoprenoid biosynthesis

Sub-pathway: geranyl diphosphate from dimethylallyl diphosphate and isopentenyl diphosphate
Step 1 of 1: Geranylgeranyl pyrophosphate synthase D, gene GGS-D, UniProt B2DBE9, EC 2.5.1.1, 2.5.1.29, 2.5.1.10
  isopentenyl diphosphate + dimethylallyl diphosphate = (2E)-geranyl diphosphate + diphosphate [RHEA:22408] PMID:18391465
  isopentenyl diphosphate + (2E)-geranyl diphosphate = (2E,6E)-farnesyl diphosphate + diphosphate [RHEA:19361] PMID:18391465
  isopentenyl diphosphate + (2E,6E)-farnesyl diphosphate = (2E,6E,10E)-geranylgeranyl diphosphate + diphosphate [RHEA:17653] PMID:18391465
  Cofactors: Mg(2+)
  Location: Cytoplasm
  Function: Catalyzes the trans-addition of the 3 molecules of isopentenyl diphosphate (IPP) onto dimethylallyl diphosphate (DMAPP) to form geranylgeranyl pyrophosphate (GGDP).
